DSB (Double Strand Break)
Signalling relations curated in SPIKE. Organism: Homo sapiens.
Breaks in both two strands of the DNA 

Upstream: EXO1 activates (+) the regulation of ssDNA by DSB, acting on DSB. In Yeast [Nakada 2004, PMID 15509802]
Upstream: IR activates (+) DSB [Karlsson 2007, PMID 17963495]
Upstream: FEN1 activates (+) DSB by indirect [Visp? 2003, PMID 12832398]
Upstream: RAG1 activates (+) DSB [Helmink 2011, PMID 21160476]
Upstream: RAG1-RAG2 activates (+) DSB [Helmink 2011, PMID 21160476]
Upstream: SPO11 activates (+) DSB [Baudat 2004, PMID 14997442] [Keeney 1997, PMID 9039264]
Upstream: X-rays activates (+) DSB [Eschenbrenner 2007, PMID 17729163]
Upstream: FAN1 activates (+) DSB [Kee 2010, PMID 20713514]
Upstream: ICL activates (+) DSB [McCabe 2009, PMID 19452447]
Upstream: Replication fork collapse activates (+) DSB by mrna stability [Wang 2008, PMID 18786657]
Upstream: WRN regulates (effect not stated) DSB by physical interaction [Lan 2005, PMID 16141234]
Upstream: RBBP8 activates (+) the regulation of ssDNA by DSB, acting on DSB. Shown in the S. cerevisiae homo;og. [Mimitou 2008, PMID 18806779] [Rass 2009, PMID 19633668] [Sartori 2007, PMID 17965729]
Upstream: MRN activates (+) the regulation of ssDNA by DSB, acting on DSB [Sartori 2007, PMID 17965729]
Downstream: DSB activates (+) H2AX by transcription regulation [Kampinga 2005, PMID 16288057]
Downstream: DSB activates (+) HR [Karlsson 2007, PMID 17963495]
Downstream: DSB activates (+) NHEJ [Karlsson 2007, PMID 17963495]
Downstream: DSB activates (+) Ku heterodimer (Ku-70-ku-80) by physical interaction, acting on XRCC5 [Karlsson 2007, PMID 17963495]
Downstream: DSB activates (+) PARP2 by physical interaction [Polo 2010, PMID 20693977]
Downstream: DSB activates (+) Cohesin by physical interaction, acting on RAD21 [Nasmyth 2009, PMID 19886810] [Watrin 2006, PMID 16876157]
Downstream: DSB activates (+) SMC5/6 by physical interaction, acting on SMC6 [De Piccoli 2009, PMID 19308705]
Downstream: DSB activates (+) MRN by physical interaction, acting on NBN [Lee 2005, PMID 15790808] [Riches 2008, PMID 18644834]
Downstream: DSB activates (+) PARP1 by physical interaction [B?rkle 2001, PMID 11536292] [Haince 2008, PMID 18025084]
Downstream: DSB activates (+) ssDNA by indirect [Hurley 2007, PMID 17312392]
Downstream: DSB activates (+) WRN by physical interaction [Lan 2005, PMID 16141234]
Interacts with: ICL [PMID 19452447]; TERF2 [PMID 15665826]; DCLRE1B [PMID 18468965]; HR [PMID 18275380]